AHNAK (AHNAK nucleoprotein)
Signalling relations curated in SPIKE. Organism: Homo sapiens.

- Interacts with: YWHAZ [PMID 15161933]